YLR179C (SGD:S000004169)
GO-CAM causal activity model. Organism: Saccharomyces cerevisiae S288C.

Annotated activities:
- YLR179C has no recorded molecular function [GO_REF:0000015]
- YLR179C has no recorded biological process [GO_REF:0000015]
Other statements:
- YLR179C (located in cytoplasm) [PMID 14562095]
- YLR179C (located in nucleus) [PMID 14562095]